POLRMT (polymerase (RNA) mitochondrial (DNA directed))
Signalling relations curated in SPIKE. Organism: Homo sapiens.

Member of: POLRMT:TFB2M complex (complex)
Interacts with: NFKB2 (Y2H) [PMID 14743216, 17145710]; NFKBIA (Y2H) [PMID 17145710]